sulfoacetate degradation

Organisms with evidence: Cupriavidus necator H16
Source: MetaCyc
The source copy stores no step order; order and directions below are inferred from shared metabolites.

Reaction steps:
1. sulfoacetate + coenzyme A + ATP => sulfoacetyl-CoA + AMP + diphosphate (EC 6.2.1.-; RXN-11673)
   enzyme: sulfoacetate-CoA ligase [Ralstonia eutropha], encoded by SauT (H16_A2748); cofactors: Mg2+
2. sulfoacetyl-CoA + NADPH + H+ <=> sulfoacetaldehyde + coenzyme A + NADP+ (EC 1.2.1.81; RXN-11674)
   enzyme: acylating sulfoacetaldehyde dehydrogenase [Ralstonia eutropha], encoded by SauS (H16_A2747); cofactors: Mg2+

Genes (2): SauT, SauS

Identifier: PWY-6593
Synonyms: sulfoacetic acid degradation
Pathway class: Sulfur Compound Metabolism
Expected taxonomic range: Bacteria
Key reactions: acylating sulfoacetaldehyde dehydrogenase
